MNXR133169: 4-aminobutyrate--2-oxoglutarate transaminase

Reaction: 2-oxoglutarate (MNXM1368744) + H(+) (MNXM1) + 2-methylaspartate (MNXM89498) = CO2 (MNXM13) + acetoacetate (MNXM729595) + L-glutamate (MNXM741173)
Mass and charge balanced.
Compounds:
- 2-oxoglutarate (MNXM1368744; chebi:16810), C5H4O5, charge -2, SMILES O=C([O-])CCC(=O)C(=O)[O-]
- H(+) (MNXM1; mnx:PROTON), H, charge 1, SMILES [H+]
- 2-methylaspartate (MNXM89498; metacycM:CPD0-1614), C5H8NO4, charge -1, SMILES CC([NH3+])(CC(=O)[O-])C(=O)[O-]
- CO2 (MNXM13; chebi:16526), CO2, charge 0, SMILES O=C=O
- acetoacetate (MNXM729595; chebi:13705), C4H5O3, charge -1, SMILES CC(=O)CC(=O)[O-]
- L-glutamate (MNXM741173; chebi:29985), C5H8NO4, charge -1, SMILES [NH3+][C@@H](CCC(=O)[O-])C(=O)[O-]
EC numbers: 2.6.1.19 (4-aminobutyrate--2-oxoglutarate transaminase)

The same reaction in each source database:
- SABIO-RK 7076: 2-Oxoglutarate + 2-Methylaspartic acid = L-Glutamate + CO2 + Acetoacetate
